MNXR189486: reaction in the MetaNetX namespace

Reaction: prostaglandin G2 + AH2 = A + prostaglandin H2 + H2O
Not balanced or not checked.
Compounds:
- prostaglandin G2 (MNXM1103934; chebi:82629), C20H31O6, charge -1, SMILES CCCCC[C@@H](/C=C/[C@@H]1[C@@H](C/C=C\CCCC(=O)[O-])[C@@H]2C[C@H]1OO2)OO
- AH2 (MNXM1105763; chebi:17499), H4*, charge 0, SMILES [H][*]([H])([H])[H]
- A (MNXM35; chebi:13193), H4*, charge 0, SMILES [H][*]([H])([H])[H]
- prostaglandin H2 (MNXM730289; chebi:57405), C20H31O5, charge -1, SMILES CCCCC[C@H](O)/C=C/[C@@H]1[C@@H](C/C=C\CCCC(=O)[O-])[C@@H]2C[C@H]1OO2
- H2O (WATER; mnx:WATER), H2O, charge 0, SMILES [H]O[H]

The same reaction in each source database:
- Rhea 42600: prostaglandin G2 + AH2 = prostaglandin H2 + A + H2O
